HAP5 regulon
Saccharomyces cerevisiae S288c, YEASTRACT+

Systematic name: YOR358W
Product: Hap5p
Targets: 477 genes: 218 with DNA binding evidence, 270 with expression evidence, 11 with both
Sign: positive means that the factor raises the gene's expression

lacZ - wt vs mutant promoter sequence (direct evidence; Lodi 1999, PMID 10628845). Strain S288c. Condition: 0,1% glucose 2% lactate. Genes positively regulated (1):
DLD1

EMSA (direct evidence; Ramil 2000, PMID 10972830). Strain S288c. Condition: Minimal medium with 0,1% glucose 2% ethanol 2% lactate. Genes bound (1):
CYB2

ChIP (direct evidence; Lodi 2002, PMID 11810259). Strain S288c. Condition: 2% lactate. Genes bound (1):
JEN1

lacZ - wt vs mutant promoter sequence (direct evidence; Trawick 1992, PMID 1314953). Strain S288c. Condition: 2% lactate  100mg/mL of b-aminolevulinic acid. Genes positively regulated (1):
COX6

lacZ - wt vs mutant promoter sequence (direct evidence; Oechsner 1992, PMID 1316998). Strain S288c. Condition: 2% lactate. Genes positively regulated (1):
CYT1

lacZ - wt vs mutant promoter sequence (direct evidence; Keng 1992, PMID 1508149). Strain S288c. Condition: 0,5mg/mL g-ALA. Genes positively regulated (1):
HEM3

Chip-on-chip (direct evidence; Harbison 2004, PMID 15343339). Strain S288c. Condition: YPD medium; mid-log phase. Genes bound (9):
FUB1, VPS3, LPP1, DIA4, ISA1, UPS2, YLR169W, YLR171W, SPO21

Chip-on-chip (direct evidence; Workman 2006, PMID 16709784). Strain S288c. Genes bound (4):
GRX4, ISA1, CCC1, TYW1

In vivo UV-photofootprinting (direct evidence; Morohashi 2008, PMID 18239271). Strain S288c. Condition: SC medium; mid-log phase. Genes bound (1):
CYC1

lacZ - wt vs mutant promoter sequence (direct evidence; Repetto 1990, PMID 2115121). Strain S288c. Condition: YPGal medium; mid-log phase. Genes positively regulated (1):
KGD2

lacZ - wt vs mutant promoter sequence (direct evidence; Dorsman 1990, PMID 2167771). Strain S288c. Condition: YPR (raffinose). Genes positively regulated (1):
QCR2

EMSA (direct evidence; Olesen 1987, PMID 2826015). Strain S288c. Genes bound (1):
CYC1

lacZ - wt vs mutant promoter sequence (direct evidence; Keng 1987, PMID 3321068). Strain S288c. Genes bound (1):
HEM1

lacZ - wt vs mutant promoter sequence (direct evidence; Betina 1995, PMID 7758459). Strain S288c. Condition: 2% raffinose. Genes positively regulated (1):
PET9

lacZ - wt vs mutant promoter sequence (direct evidence; Rosenkrantz 1994, PMID 7984086). Strain S288c. Genes bound (1):
CIT1

lacZ - wt vs mutant promoter sequence (direct evidence; Dang 1996, PMID 8606156). Strain S288c. Condition: Minimal galactose medium. Genes positively regulated (1):
GDH1

lacZ - wt vs mutant promoter sequence (direct evidence; Watt 1997, PMID 9037103). Strain S288c. Condition: YPD medium; mid-log phase. Genes positively regulated (1):
UBI4

lacZ - wt vs mutant promoter sequence (direct evidence; Flattery-O'Brien 1997, PMID 9044264). Strain S288c. Condition: YEPL (lactate) early exponential. Genes positively regulated (1):
SOD2

lacZ - wt vs mutant promoter sequence (direct evidence; Pinkham 1997, PMID 9108135). Strain S288c. Condition: 2% lactate. Genes positively regulated (1):
SOD2

Chip-on-chip (direct evidence; Lee 2002, PMID 12399584). Strain S288c. Condition: YPD medium; mid-log phase. Genes bound (140):
POP7, PEX32, YBP1, ATG12, ALG7, GPX2, RIF1, YCL065W, YCR018C-A, FEN2, ADH7, INH1, GID12, MSH5, POL3, RPL31A, COX9, IDP1, NOP1, RMD1, RAD28, MIX14, YDR042C, SAC3, CSN9,
PEX5, ATP5, BFR2, HIM1, VPS74, FRQ1, ATP17, PRP3, RSM28, VPS3, LPP1, SPS2, HLR1, QCR7, YDR543C, YDR544C, YRF1-1, RMD6, YEL025C, RIP1, ISD11, GRX4, PES4, YGL193C, COX13,
COX4, RPL1B, ITC1, RPN14, ERG26, SKN1, QCR9, YHB1, SLH1, YHL012W, OSH7, QCR10, SMF2, COX6, EGD2, MDM31, RPA34, SFH5, CAL4, MIR1, BNA2, YJR079W, EAF6, ATP2, ATP7,
PUT3, TPO1, ISA1, HSP104, COX12, SEN2, UPS2, YLR169W, YLR171W, MSC3, CCC1, YLR294C, ATP14, YLR296W, NUP2, ORM2, COX8, CRN1, YLR456W, YLR463C, YRF1-5, NDI1, YML119W, RPM2, YML089C,
UFO1, GYL1, RPL36A, COX7, ROY1, YKU70, YRF1-6, YNL338W, YNL337W, PCL1, NOP2, COX5A, IDP3, ESF2, YPQ1, SPO21, YNG1, CYT1, PTC5, SLP1, YOR268C, PAC1, YOR296W, ATP15, MDL2,
RKM1, TYW1, VTC3, CTF19, ATP20, RPC82, QCR2, ATP1, COR1, YBL044W, ECM15, OLA1, CHS2, ATP3, SNR37

Chip-on-chip (direct evidence; Harbison 2004, PMID 15343339). Strain S288c. Condition: SC medium; mid-log phase. Genes bound (39):
LYS14, SED1, ATO3, EFT2, QCR7, ACA1, GRX4, GYP8, STE2, ZRT1, COX4, YGR050C, QCR9, ADE3, YHB1, COX6, PDR11, YIL012W, MIR1, BNA2, YJR079W, FAS1, MSN4, LOT6, YLR046C,
MLO50, CCC1, BDF1, YLR400W, ICY1, YOR302W, CPA1, TYE7, TYW1, ASN1, ATP1, ECM13, SCT1, DSF2

ChIP-exo (direct evidence; Rossi 2021, PMID 33692541). Strain BY4741. Condition: YPD medium, 25.C. Genes bound (60):
FLO9, TEF2, COS2, FYV5, MIC10, PRD1, INH1, GLT1, UGA3, ENA5, ENA2, ENA1, BCS1, ARH1, ATP17, HKR1, QCR7, APA2, YEL025C, RIP1, GRX4, TMT1, QCR6, PHO4, PUS2,
PYC1, QCR9, YAP1802, MPC3, QCR10, COX6, FLO11, MIR1, RSM7, YJR115W, DAN4, SDH1, AVT3, TPO1, ISA1, YLR159W, YLR161W, MSC3, CCC1, NDI1, RPM2, AVO1, ATP19, TUF1, RKM1,
TYW1, SKS1, RMI1, ASN1, YBL044W, ECM13, PET9, ATP3, YHR050W-A, YLR157W-D

 (Blom 2000, PMID 10788368). Strain S288c. Genes regulated, sign not stated (1):
QCR7

Northern blot - wt vs TF mutant (indirect evidence; Grauslund 2000, PMID 11142398). Strain S288c. Genes regulated, sign not stated (1):
GUT2

RT-PCR - wt vs TF mutant (indirect evidence; Wong 2003, PMID 12614847). Strain S288c. Condition: Exponential-phase cells cultivated in SC medium. Genes positively regulated (1):
TSA2

Luciferase - wt vs mutant promoter sequence (indirect evidence; Ihrig 2010, PMID 20008079). Strain S288c. Condition: 50mM FeCl3. Genes positively regulated (1):
CYC1

RT-PCR - wt vs TF mutant (indirect evidence; Zhou 2014, PMID 24595024). Strain S288c. Condition: YPD + neomycin. Genes positively regulated (2):
RAP1, GCR2

GFP - wt vs TF mutant (indirect evidence; Low 2014, PMID 24722431). Strain S288c. Condition: ER stress. Genes positively regulated (1):
ERV29

lacZ - wt vs TF mutant (indirect evidence; Repetto 1989, PMID 2503710). Strain D273-10B/A1. Condition: WOGal medium (2% galactose, 0.67% Difco yeast nitrogen base without amino acids). Genes positively regulated (1):
KGD1

 (Trawick 1989, PMID 2540169). Strain S288c. Genes regulated, sign not stated (1):
COX6

 (Forsburg 1989, PMID 2557058). Strain S288c. Genes regulated, sign not stated (1):
COX4

RT-PCR - wt vs TF mutant (indirect evidence; Merhej 2015, PMID 25732006). Strain S288c. Condition: Cells were grown overnight to an A600 0.6–0.8 in the appropriate medium. Genes negatively regulated (1):
YHB1

 (Trueblood 1988, PMID 2847035). Strain S288c. Genes regulated, sign not stated (1):
COX5A

Northern blot - wt vs TF mutant (indirect evidence; De Winde 1995, PMID 7588747). Strain BWG1-7a. Condition: YP Ethanol Glycerol medium. Genes positively regulated (1):
QCR8

 (Crawford 1995, PMID 7896850). Strain S288c. Genes regulated, sign not stated (1):
YHB1

 (Dang 1996, PMID 8951815). Strain S288c. Genes regulated, sign not stated (1):
ASN1

Microarray analysis - WT vs TF Deletion (indirect evidence; Reimand 2010, PMID 20385592). Strain BY4741; S288C; R1158. Condition: Standard YPD conditions Dataset ewxtracted from The Longhorn Array Database (LAD). Transcription factor gene deletion. Genes positively regulated (178):
TEF2, PGI1, SSH1, HMLALPHA1, FUS1, LEU2, PGK1, YCR013C, MATALPHA1, YCR041W, RRT12, PAT1, BDF2, RPL4B, PPH3, GIS1, SEC1, YDR187C, LYS4, YDR274C, SWA2, YDR338C, NPL3, GPI19, MMS21,
GCD11, GLN3, DSE1, OXA1, MDJ1, CSS2, ADE57, MF(ALPHA)2, SDS23, SCW11, YGR045C, TEL2, MEP1, CBF2, CYS4, TYS1, ADE3, YHB1, ENO1, ZUO1, MUP3, MRP4, NEM1, THR1, YCK1,
DSE2, ENO2, PTH1, PHO12, SLM1, CST6, SAG1, MIR1, IME1, TDA4, YJR146W, HMS2, STE3, YKL177W, PIR1, PIR3, SDH1, CTK1, YKL115C, AAT1, TEF4, IXR1, YKR012C, PRY2, SIS2,
SSA2, PSR1, PSR2, ADE16, AFB1, YLR041W, PDC1, SHM2, FRS1, SAM1, MSC3, CTS1, YLR302C, MET17, SFH1, NMA1, YLR339C, RPP0, ADE13, YLR379W, ERG13, NDI1, NAB6, BUL2, NSE5,
PLB2, MSN2, ISF1, ADE17, SIP5, EAR1, HSC82, GAS3, YKU70, ADE4, ERR3, DDI2, EGT2, MCK1, CAF40, YNL285W, NRD1, ADE12, YNL190W, TDA7, INN1, SUN4, CRZ1, PUB1, AGA1,
HOL1, PFK27, RTS1, ROD1, MSA1, ALG8, TGL5, VPS17, LAS17, HES1, GCD1, LDB19, SCD5, MEK1, NDD1, ATF1, ERR1, ERR2, FEX2, THI21, HSP82, NAB3, MF(ALPHA)1, YPL182C, PPQ1,
PXA1, KES1, TBF1, HOS3, TIM50, DIG1, SVL3, CMR3, GLN1, SMK1, TKL1, KRE6, PTA1, CDC24, DEP1, CYS3, SWC3, MDM10, YAR062W, YAR068W, BNA4, HEK2, RPL4A, ATP3, TIP1,
ARG2, IMP21, YAL069W

Microarray analysis - WT vs TF Deletion (indirect evidence; Reimand 2010, PMID 20385592). Strain BY4741; S288C; R1158. Condition: Standard YPD conditions Dataset ewxtracted from The Longhorn Array Database (LAD). Transcription factor gene deletion. Genes negatively regulated (84):
YBR137W, SEC66, RIB5, RPL41A, EXP1, MFA1, AVT2, CHO1, ERG28, STE2, RPL29, YFR035C, MTC3, MNP1, AGA2, LEU1, RNR4, YCH1, SLI1, ARN2, ARG4, RPS27B, BAT1, RNR3, BAR1,
MSL1, INO1, RNR2, BNA1, THI11, STE6, OCT1, OAC1, APE1, YKL069W, ECM4, SMF3, SPC3, LAM6, TIS11, BOP2, ECM38, YLR334C, GAS2, DIC1, YLR349W, ATG33, CAR2, ITT1, HUG1,
CAT2, ARA2, IOC4, YMR046W-A, YMR057C, YMR158C-A, ORA1, RPS10B, HOR7, YMR253C, THI12, YNL170W, PGA2, YNL146W, SRV2, CPT1, CSS3, GAS4, ARG1, RPS30B, YOR225W, ISU2, RBL2, RDL1, RRG7,
FIT2, FIT3, GUP2, YPR015C, YAT1, YAR053W, PRX1, YBR053C, ALG14
